Organism: Homo sapiens
Source: DIANA-TarBase

Experimentally supported targets (4):
BTG2 ZNF644 PIK3AP1 AKNA

microRNA: hsa-miR-18b-3p
